Pathway figure: The mechanism by which hyperoside inhibits the proliferation of mesangial cells in diabetic nephropathy model
Paper: Hyperoside Alleviates High Glucose-Induced Proliferation of Mesangial Cells through the Inhibition of the ERK/CREB/miRNA-34a Signaling Pathway. Le Zhang, et al. Int J Endocrinol. 2020;2020:1361924. PMC7397715, F5

Caption: Schematic of the mechanism by which hyperoside inhibits the proliferation of mesangial cells in diabetic nephropathy model.
